MNXR172399: reaction in the MetaNetX namespace

Reaction: 3-O-methyl-D-glucose (MNXM1108157) [side 1] = 3-O-methyl-D-glucose (MNXM1108157) [side 2]
Mass and charge balanced. Transport between compartments.
Compounds:
- 3-O-methyl-D-glucose (MNXM1108157; chebi:73918), C7H14O6, charge 0, SMILES CO[C@@H]([C@H](O)[C@H](O)CO)[C@@H](O)C=O

The same reaction in each source database:
- SABIO-RK 14546: 3-O-Methyl-D-glucose [inside] <=> 3-O-Methyl-D-glucose [outside]
